Highlights of this study
Core Fucosylation of Maternal Milk N-Glycan Evokes B Cell Activation by Selectively Promoting the l-Fucose Metabolism of Gut Bifidobacterium spp. and Lactobacillus spp. Ming Li, et al. mBio. 2019 Mar-Apr;10(2):e00128-19. PMC6445936, F7

Highlights of this study. (A) Infants fed by mothers with higher-core-fucosylated milk N-glycans (affected by Fut8 gene status) harbored more abundance of Bifidobacterium and Lactobacillus spp. and reduced abundance of Clostridiales and Pseudomonas spp. during lactation. (B) The neonates fed by Fut8+/− mice were characterized by reduced abundance of Lactobacillus, Bacteriodes, and Bifidobacterium spp. and increased abundance of members of the Lachnospiraceae NK4A136 group and Akkermansia spp. in their gut; these neonates also exhibited a lower proportion of active B cells in spleen. (C) Bifidobacterium and Lactobacillus strains can utilize chemically synthesized core-fucosylated oligosaccharides. Genes encoding Endo and α1,6-fucosidase in the genome of these bacteria are key genetic factors for the use of core fucose, and the resulting metabolites, 1,2-propanediol and lactate, promoted the activation of B cells via the BCR-mediated signaling pathway.

Candidate Homo sapiens genes, from OCR of the figure and alias matching: FUT8, BCR, CD69
